Proposed mechanistic model of fibrosis progression in LEPTIN−/− pig liver
Modelling porcine NAFLD by deletion of leptin and defining the role of AMPK in hepatic fibrosis. Tan Tan, et al. Cell Biosci. 2023;13(1):169. PMC10498639, F7

Proposed mechanistic model of fibrosis progression in LEPTIN−/− pig liver. Reduction of p-AMPK promotes mitochondrial autophagy. Meanwhile, activation of JAK2/STAT3 signaling pathway leads to enhanced FFA oxidation and oxidative stress. Oxidative stress drives the development liver fibrosis in LEPTIN−/− pigs

Automatic matches of the figure's words to Homo sapiens gene names (unchecked): PRKAA1, PRKAA2, PRKAB1, PRKAB2, PRKAG1, PRKAG2, PRKAG3, LEPR, IK, DYRK3, CPT1A, CPT2, CYP2A13, CYP2A6, CYP2A7, CYP2B6, CYP2C18, CYP2C19, CYP2C8, CYP2C9, CYP2D6, CYP2D7, CYP2E1, CYP2F1, CYP2J2, CYP2R1, CYP2S1, CYP2U1, CYP2W1
